Pathway: chorismate biosynthesis
Organism: Haemophilus influenzae (strain 86-028NP)

Class: Metabolic intermediate biosynthesis

Sub-pathway: chorismate from D-erythrose 4-phosphate and phosphoenolpyruvate
Step 2 of 7: 3-dehydroquinate synthase, gene aroB (NTHI0306), UniProt Q4QNY2, EC 4.2.3.4
  7-phospho-2-dehydro-3-deoxy-D-arabino-heptonate = 3-dehydroquinate + phosphate [RHEA:21968]
  Cofactors: Co(2+), Zn(2+), NAD(+)
  Location: Cytoplasm
  Function: Catalyzes the conversion of 3-deoxy-D-arabino-heptulosonate 7-phosphate (DAHP) to dehydroquinate (DHQ).
  Evidence for the pathway: by sequence model
Step 3 of 7: 3-dehydroquinate dehydratase, gene aroQ (NTHI1143), UniProt Q4QLT8, EC 4.2.1.10
  3-dehydroquinate = 3-dehydroshikimate + H2O [RHEA:21096]
  Evidence for the pathway: by sequence model
Step 4 of 7: Shikimate dehydrogenase (NADP(+)), gene aroE (NTHI0776), UniProt Q4QMR1, EC 1.1.1.25
  shikimate + NADP(+) = 3-dehydroshikimate + NADPH + H(+) [RHEA:17737]
  Function: Involved in the biosynthesis of the chorismate, which leads to the biosynthesis of aromatic amino acids. Catalyzes the reversible NADPH linked reduction of 3-dehydroshikimate (DHSA) to yield shikimate (SA).
  Evidence for the pathway: by sequence model
Step 5 of 7: Shikimate kinase, gene aroK (NTHI0305), UniProt Q4QNY3, EC 2.7.1.71
  shikimate + ATP = 3-phosphoshikimate + ADP + H(+) [RHEA:13121]
  Cofactors: Mg(2+)
  Location: Cytoplasm
  Evidence for the pathway: by sequence model
Step 6 of 7: 3-phosphoshikimate 1-carboxyvinyltransferase, gene aroA (NTHI1462), UniProt Q4QL19, EC 2.5.1.19
  3-phosphoshikimate + phosphoenolpyruvate => 5-O-(1-carboxyvinyl)-3-phosphoshikimate + phosphate [RHEA:21256]
  Location: Cytoplasm
  Function: Catalyzes the transfer of the enolpyruvyl moiety of phosphoenolpyruvate (PEP) to the 5-hydroxyl of shikimate-3-phosphate (S3P) to produce enolpyruvyl shikimate-3-phosphate and inorganic phosphate.
  Evidence for the pathway: by sequence model
Step 7 of 7: Chorismate synthase, gene aroC (NTHI0292), UniProt Q4QNZ4, EC 4.2.3.5
  5-O-(1-carboxyvinyl)-3-phosphoshikimate = chorismate + phosphate [RHEA:21020]
  Cofactors: FMNH2
  Evidence for the pathway: by sequence model
